Mitochondria shape neutrophils during hypoxia
Mitochondria shape neutrophils during hypoxia. Mariana J. Kaplan. Blood. 2022 Jan 13;139(2):159-160. PMC8759528, F1

Mitochondria play important role in modulating metabolic responses of neutrophils during hypoxia. During hypoxic conditions, neutrophils synthesize enhanced mROS formation, which stabilizes HIF-1α, a transcriptional regulator that promotes oxygen delivery to hypoxic regions. This process relies on the G-3-P shuttle pathway. Modulation of glycolysis leading to increased flux through the G-3-P shuttle promotes enhanced mitochondrial membrane potential and mROS release during hypoxia. GPD2, the mitochondrial component of the G-3-P shuttle, is involved in promoting mROS synthesis, HIF-1α stabilization, and neutrophil survival during hypoxia. Professional illustration by Patrick Lane, ScEYEnce Studios.
